Left side:
- 5,7-dimethyl-2-methylamino-4-(3-pyridylmethyl)-1,3-benzothiazol-6-yl sulfate [5,7-dimethyl-2-methylamino-4-(3-pyridylmethyl)-1,3-benzothiazol-6-yl sulfate(1−)] (inside): CHEBI:144583; formula C16H16N3O4S2, charge -1; SMILES CNc1nc2c(Cc3cccnc3)c(C)c(OS(=O)(=O)[O-])c(C)c2s1
- ATP [ATP(4−)]: CHEBI:30616; formula C10H12N5O13P3, charge -4; SMILES Nc1ncnc2c1ncn2[C@@H]1O[C@H](COP(=O)([O-])OP(=O)([O-])OP(=O)([O-])[O-])[C@@H](O)[C@H]1O
- H2O [water]: CHEBI:15377; formula H2O, charge 0; SMILES O
Right side:
- 5,7-dimethyl-2-methylamino-4-(3-pyridylmethyl)-1,3-benzothiazol-6-yl sulfate [5,7-dimethyl-2-methylamino-4-(3-pyridylmethyl)-1,3-benzothiazol-6-yl sulfate(1−)] (outside): CHEBI:144583; formula C16H16N3O4S2, charge -1; SMILES CNc1nc2c(Cc3cccnc3)c(C)c(OS(=O)(=O)[O-])c(C)c2s1
- ADP [ADP(3−)]: CHEBI:456216; formula C10H12N5O10P2, charge -3; SMILES Nc1ncnc2c1ncn2[C@@H]1O[C@H](COP(=O)([O-])OP(=O)([O-])[O-])[C@@H](O)[C@H]1O
- phosphate [hydrogenphosphate]: CHEBI:43474; formula HO4P, charge -2; SMILES O=P([O-])([O-])O
- H(+) [hydron]: CHEBI:15378; formula H, charge 1; SMILES [H+]
Reaction SMILES (left to right): CNC1=NC2=C(S1)C(C)=C(OS(=O)(=O)[O-])C(C)=C2CC1=CN=CC=C1.NC1=NC=NC2=C1N=CN2[C@@H]1O[C@H](COP(=O)([O-])OP(=O)([O-])OP(=O)([O-])[O-])[C@@H](O)[C@H]1O.[H]O[H]>>CNC1=NC2=C(S1)C(C)=C(OS(=O)(=O)[O-])C(C)=C2CC1=CN=CC=C1.NC1=NC=NC2=C1N=CN2[C@@H]1O[C@H](COP(=O)([O-])OP(=O)([O-])[O-])[C@@H](O)[C@H]1O.O=P([O-])([O-])O.[H+]
Status: approved, transport across a membrane, chemically balanced.

Enzymes curated in Swiss-Prot (6 proteins, 6 organisms):
- Homo sapiens (Human): ABCG2, Broad substrate specificity ATP-binding cassette transporter ABCG2 (Q9UNQ0; physiological direction left-to-right; experimental; PMID:12682043)
- Bos taurus (Bovine): ABCG2, Broad substrate specificity ATP-binding cassette transporter ABCG2 (Q4GZT4; physiological direction left-to-right; by similarity)
- Macaca mulatta (Rhesus macaque): ABCG2, Broad substrate specificity ATP-binding cassette transporter ABCG2 (Q5MB13; physiological direction left-to-right; by similarity)
- Mus musculus (Mouse): Abcg2, Broad substrate specificity ATP-binding cassette transporter ABCG2 (Q7TMS5; physiological direction left-to-right; by similarity)
- Rattus norvegicus (Rat): Abcg2, Broad substrate specificity ATP-binding cassette transporter ABCG2 (Q80W57; physiological direction left-to-right; by similarity)
- Sus scrofa (Pig): ABCG2, Broad substrate specificity ATP-binding cassette transporter ABCG2 (Q8MIB3; physiological direction left-to-right; by similarity)

Literature: PMID:12682043

These participants make up RHEA:61376: 5,7-dimethyl-2-methylamino-4-(3-pyridylmethyl)-1,3-benzothiazol-6-yl sulfate(in) + ATP + H2O = 5,7-dimethyl-2-methylamino-4-(3-pyridylmethyl)-1,3-benzothiazol-6-yl sulfate(out) + ADP + phosphate + H(+)
